Organism: Homo sapiens

Ligands in cell-cell communication lists:
- CORT (Cortistatin): listed by Baccin 2019 (via LIANA), CellChatDB (via LIANA), CellChatDB v2, CellPhoneDB (via LIANA), CellPhoneDB v5, CellTalkDB, Cellinker (via LIANA), ConnectomeDB2025, EMBRACE (via LIANA), Guide to Pharmacology (via LIANA), HPMR (via LIANA), LIANA consensus, LRdb, NeuronChatDB, NicheNet v1, NicheNet v2, OmniPath ligrecextra, Pavlicev 2017, Qiao 2014, Ramilowski 2015, connectomeDB2020, iTALK; SOMATOSTATIN signalling; secreted signaling; KEGG: hsa04080; Signaling by Somatostatin; ligand-receptor; Neuropeptide; secreted ligand; literature supported; stimulation; PMID 9650799, 11011067, 10598788, 15333679, 9205124, 9125122
- SST (Somatostatin): listed by Baccin 2019 (via LIANA), CellCall (via LIANA), CellChatDB (via LIANA), CellChatDB v2, CellPhoneDB (via LIANA), CellPhoneDB v5, CellTalkDB, Cellinker (via LIANA), ConnectomeDB2025, EMBRACE (via LIANA), Guide to Pharmacology (via LIANA), LIANA consensus, LRdb, NeuronChatDB, NicheNet v1, NicheNet v2, OmniPath ligrecextra, Pavlicev 2017, Qiao 2014, Ramilowski 2015, connectomeDB2020, iTALK; SOMATOSTATIN signalling; secreted signaling; KEGG: hsa04080; Signaling by Somatostatin; ligand-receptor; Neuropeptide; secreted ligand; literature supported; stimulation; PMID 9784130, 8769372, 9650799, 10598788, 9600011, 15333679, 7988476, 11520208, 9724791, 1346068
- (-)-Morphine: listed by MetaLinksDB; metabolite binding; score 382
- 2-Arachidonyl Glycerol ether: listed by MetaLinksDB; metabolite binding; score 205
- AGT (Angiotensinogen): listed by NicheNet v1; predicted
- ANXA1 (Annexin A1): listed by NicheNet v1; predicted
- APLN (Apelin): listed by NicheNet v1; predicted
- APP (Amyloid-beta precursor protein): listed by NicheNet v1; predicted
- Acetaldehyde: listed by MetaLinksDB; metabolite binding; score 322
- Acetylcholine: listed by MetaLinksDB; metabolite activation; score 921
- Adenosine: listed by MetaLinksDB; metabolite binding; score 929
- Alfentanil: listed by MetaLinksDB; metabolite binding; score 273
- Amitriptyline: listed by MetaLinksDB; metabolite binding; score 286
- Amoxapine: listed by MetaLinksDB; metabolite binding; score 214
- Amphetamine: listed by MetaLinksDB; metabolite binding; score 275
- Anandamide: listed by MetaLinksDB; metabolite binding; score 211
- C3 (Complement C3): listed by NicheNet v1; predicted
- C5 (Complement C5): listed by NicheNet v1; predicted
- CCL19 (C-C motif chemokine 19): listed by NicheNet v1; predicted
- CCL20 (C-C motif chemokine 20): listed by NicheNet v1; predicted
- CCL21 (C-C motif chemokine 21): listed by NicheNet v1; predicted
- CCL25 (C-C motif chemokine 25): listed by NicheNet v1; predicted
- CCL27 (C-C motif chemokine 27): listed by NicheNet v1; predicted
- CCL28 (C-C motif chemokine 28): listed by NicheNet v1; predicted
- CCL5 (C-C motif chemokine 5): listed by NicheNet v1; predicted
- CXCL10 (C-X-C motif chemokine 10): listed by NicheNet v1; predicted
- CXCL11 (C-X-C motif chemokine 11): listed by NicheNet v1; predicted
- CXCL12 (Stromal cell-derived factor 1): listed by NicheNet v1; predicted
- CXCL13 (C-X-C motif chemokine 13): listed by NicheNet v1; predicted
- CXCL16 (C-X-C motif chemokine 16): listed by NicheNet v1; predicted
- CXCL2 (C-X-C motif chemokine 2): listed by NicheNet v1; predicted
- CXCL3 (C-X-C motif chemokine 3): listed by NicheNet v1; predicted
- CXCL5 (C-X-C motif chemokine 5): listed by NicheNet v1; predicted
- CXCL6 (C-X-C motif chemokine 6): listed by NicheNet v1; predicted
- CXCL9 (C-X-C motif chemokine 9): listed by NicheNet v1; predicted
- Carvedilol: listed by MetaLinksDB; metabolite binding; score 274
- Chlorpromazine: listed by MetaLinksDB; metabolite binding; score 267
- Ciprofloxacin: listed by MetaLinksDB; metabolite binding; score 282
- Clenbuterol: listed by MetaLinksDB; metabolite binding; score 276
- Cyclohexylamine: listed by MetaLinksDB; metabolite binding; score 307
- D-Mannose: listed by MetaLinksDB; metabolite binding; score 322
- Desipramine: listed by MetaLinksDB; metabolite binding; score 280
- Dopamine: listed by MetaLinksDB; metabolite binding; score 944; score 945
- GAL (Galanin peptides): listed by NicheNet v1; predicted
- Glycine: listed by MetaLinksDB; metabolite binding; score 380
- HEBP1 (Heme-binding protein 1): listed by NicheNet v1; predicted
- Histamine: listed by MetaLinksDB; metabolite binding; score 935; metabolite activation
- INSL5 (Insulin-like peptide INSL5): listed by NicheNet v1; predicted
- KNG1 (Kininogen-1): listed by NicheNet v1; predicted
- MG(0:0/20:4(5Z,8Z,11Z,14Z)/0:0): listed by MetaLinksDB; metabolite binding; score 910
- NMS (Neuromedin-S): listed by NicheNet v1; predicted
- NMU (Neuromedin-U): listed by NicheNet v1; predicted
- NPB (Neuropeptide B): listed by NicheNet v1; predicted
- NPW (Neuropeptide W): listed by NicheNet v1; predicted
- NPY (Pro-neuropeptide Y): listed by NicheNet v1; predicted
- Norepinephrine: listed by MetaLinksDB; metabolite binding; score 928
- Nortriptyline: listed by MetaLinksDB; metabolite binding; score 286
- Oxymetazoline: listed by MetaLinksDB; metabolite binding; score 270
- PA(16:0/16:0): listed by MetaLinksDB; metabolite binding; score 322
- PDYN (Proenkephalin-B): listed by NicheNet v1; predicted
- PE(16:0/16:0): listed by MetaLinksDB; metabolite binding; score 322
- PENK (Proenkephalin-A): listed by NicheNet v1; predicted
- PF4 (Platelet factor 4): listed by NicheNet v1; predicted
- PMCH (Pro-MCH): listed by NicheNet v1; predicted
- PNOC (Prepronociceptin): listed by NicheNet v1; predicted
- POMC (Pro-opiomelanocortin): listed by NicheNet v1; predicted
- PPBP (Platelet basic protein): listed by NicheNet v1; predicted
- PPY (Pancreatic polypeptide prohormone): listed by NicheNet v1; predicted
- PYY (Peptide YY): listed by NicheNet v1; predicted
- Palmitic acid: listed by MetaLinksDB; metabolite binding; score 467; metabolite activation
- Polyoxyethylene 40 monostearate: listed by MetaLinksDB; metabolite binding; score 287
- Prazosin: listed by MetaLinksDB; metabolite binding; score 366
- Prostaglandin E1: listed by MetaLinksDB; metabolite binding; score 271
- Prostaglandin E2: listed by MetaLinksDB; metabolite binding; score 928
- RLN3 (Relaxin-3): listed by NicheNet v1; predicted
- Retinal: listed by MetaLinksDB; metabolite binding; score 322
- SAA1 (Serum amyloid A-1 protein): listed by NicheNet v1; predicted
- Serotonin: listed by MetaLinksDB; metabolite binding; score 928
- Tamsulosin: listed by MetaLinksDB; metabolite binding; score 325
- Thioproperazine: listed by MetaLinksDB; metabolite binding; score 275
- Thymidine: listed by MetaLinksDB; metabolite binding; score 205
- Trazodone: listed by MetaLinksDB; metabolite binding; score 209
- Trehalose: listed by MetaLinksDB; metabolite binding; score 322
- Valsartan: listed by MetaLinksDB; metabolite binding; score 417; metabolite activation
- beta-Ionone: listed by MetaLinksDB; metabolite binding; score 322

Receptor: SSTR1
Protein name: Somatostatin receptor type 1